Curated chemical-gene interactions, Comparative Toxicogenomics Database
Organism: Canis lupus familiaris

Effects on cell and tissue processes:
- the compound results in decreased cardiac muscle contraction, in Heart Ventricles (PMID 6824170)
- the compound results in increased regulation of heart rate, in Heart (PMID 6824170)
- the compound inhibits the reaction [Cromakalim results in increased vasodilation], in Lung, Blood Vessels (PMID 9105237)

Compound: Enflurane (MeSH D004737)
